Relations of Homo sapiens SIRT1 in Comparative Toxicogenomics Database, through Pathway Commons
Gene-to-gene relations here were derived automatically, often by joining two papers through a shared chemical. They need not mean that one gene acts on the other.

SIRT1 catalyses a step that precedes the step catalysed by ABCC4 [PMID 20844277, 22155354, 23257246, 27659809]; AGT [PMID 16003179, 18482975]; APP [PMID 20844277, 23257246, 28721267]; CGA [PMID 20844277, 21251947, 23257246, 25016925]; CYP4A11 [PMID 20844277, 23257246, 23747687]; EGFR [PMID 16213893, 20844277, 23257246]; F2 [PMID 20844277, 23257246, 26385185]; IL1B [PMID 11882577, 12681956, 15180920, 17605605, 20844277, 21878375 and 3 more]; IL4 [PMID 19767084, 20844277, 23257246, 23688403]; LPL [PMID 15910848, 18482975]; PLA2G4A [PMID 20844277, 20850495, 23257246]; PPARD [PMID 18482975, 29289645]; PTGS2 [PMID 18187276, 20844277, 20850495, 21913898, 23257246]; SLC22A7 [PMID 15901346, 20844277]; TNF [PMID 16784723, 17192516, 18549505, 20844277, 21334316, 23257246 and 1 more].
SIRT1 changes the state of ACACA [PMID 18482975]; ATF1 [PMID 12164941, 20844277, 23257246]; ATF3 [PMID 20844277, 23257246, 30409902]; BAX [PMID 20844277, 23257246]; CASP1 [PMID 30796460]; CASP3 [PMID 20844277, 23257246, 24451382, 24557422, 25094029, 34333021 and 1 more]; CASP9 [PMID 20844277, 23257246, 25094029]; CCL2 [PMID 20844277, 21913898, 23257246]; CCL3 [PMID 20844277, 21913898, 23257246]; CCL4 [PMID 20844277, 21913898, 23257246]; CREB1 [PMID 12164941, 20844277, 23257246]; CTNNB1 [PMID 19047049]; CXCL10 [PMID 20844277, 21913898, 23257246]; CXCL8 [PMID 17709599, 18832182, 20844277, 21533553, 23257246, 23526216]; CYP19A1 [PMID 19001523, 20351196, 20844277, 23257246, 30409902]; DDIT3 [PMID 17709599, 20844277, 23257246]; EP300 [PMID 20844277, 23257246, 30409902]; ESRRA [PMID 20351196, 20844277, 23257246]; FOXO3 [PMID 14976264, 20129246, 23665396, 25472572, 28688900]; GHRL [PMID 15998659, 18482975]; HIF1A [PMID 20844277, 23257246, 30409902]; HPGD [PMID 20844277, 23257246, 25526675]; IL12A [PMID 11369638, 20844277, 23257246]; IL12B [PMID 11369638, 20844277, 23257246]; IL13 [PMID 15788148, 20844277, 23257246].
SIRT1 changes the state of IL18 [PMID 35331853]; IL1B [PMID 23199342, 30796460, 35331853]; IL4 [PMID 15788148, 20844277, 23257246]; IL5 [PMID 15788148, 20844277, 23257246]; IL6 [PMID 15379866, 20388727, 20844277, 21533553, 21803157, 23257246]; INS [PMID 21163946]; MAP1LC3B [PMID 34826546]; MMP9 [PMID 19880272, 20844277, 23257246, 28478229]; NAMPT [PMID 24603648]; NR2F2 [PMID 19001523, 20844277, 23257246]; NR5A1 [PMID 19001523, 20844277, 23257246]; PARP1 [PMID 19289254, 20844277, 23257246, 28478229]; PPARGC1A [PMID 34216621]; PPY [PMID 15998659, 18482975]; PRKAA1 [PMID 18482975]; PRKAA2 [PMID 18482975]; PTGDR [PMID 9579725, 20844277, 23257246, 27636113]; PTGER1 [PMID 20335389, 20844277, 23257246]; PTGER2 [PMID 20844277, 23257246, 27636113, 30102254]; PTGER3 [PMID 17242161, 20844277, 23257246, 30102254]; PTGS2 [PMID 12164941, 20844277, 23257246]; PTK2 [PMID 12837940, 16396944, 20844277, 23257246]; PYY [PMID 15998659, 18482975]; RELA [PMID 19047049, 23257246]; RPS6KB1 [PMID 23248098, 25943029].
SIRT1 changes the state of SQSTM1 [PMID 25943029]; STAR [PMID 19001523, 20844277, 23257246]; TNF [PMID 15379866, 20388727, 20844277, 21803157, 21913898, 23199342 and 2 more]; TP53 [PMID 18446786, 18681908, 20068143, 20844277, 23257246, 24451382 and 6 more]; VEGFA [PMID 18832182, 20844277, 23257246, 26174951]; WT1 [PMID 19001523, 20844277, 23257246]; XBP1 [PMID 30796460].
SIRT1 controls expression of ACTA2 [PMID 26435214]; ATG5 [PMID 28263894]; BAX [PMID 34333021]; BBC3 [PMID 24451382]; BCL2 [PMID 25472572, 34333021, 37436358]; BCL2L11 [PMID 11050388, 14976264, 16751106, 25472572]; BCL2L2 [PMID 24557422]; BECN1 [PMID 28263894]; CASP1 [PMID 30796460]; CASP3 [PMID 31082419]; CAT [PMID 31077331]; CDKN1A [PMID 24451382, 27515134, 30139380, 31276434]; COL1A1 [PMID 26435214]; CRP [PMID 27989594]; CTNNB1 [PMID 22245592]; CXCL8 [PMID 20463039, 23199342]; CXCR4 [PMID 26959057]; CYP19A1 [PMID 30409902]; DNAJC3 [PMID 30796460]; EDEM1 [PMID 30796460]; ELAVL1 [PMID 23814050]; FASN [PMID 18482975]; FN1 [PMID 25707573]; FOXO3 [PMID 23022493]; GCK [PMID 21163946].
SIRT1 controls expression of GDF1 [PMID 33360347]; GPX1 [PMID 31077331]; GPX4 [PMID 37354967]; GSDMD [PMID 30796460]; H2AX [PMID 27515134]; HIF1A [PMID 22245592, 26174951, 26768367, 30409902]; HMOX1 [PMID 37354967, 37436358]; ICAM1 [PMID 24145604]; IL17A [PMID 23199342]; IL1B [PMID 23199342]; IL6 [PMID 20463039, 23199342, 37436358]; KCNIP3 [PMID 30503815]; KLF2 [PMID 19815564]; MAP1LC3B [PMID 24145604]; MAT2B [PMID 23814050]; MKI67 [PMID 26959057]; MMP1 [PMID 23257246]; MMP13 [PMID 23257246]; MMP9 [PMID 21238464, 24145604, 26959057]; MSRA [PMID 23022493]; MYC [PMID 22245592]; NAMPT [PMID 23315983]; NFE2L2 [PMID 30835941, 37436358]; NLRP3 [PMID 30796460]; NOS3 [PMID 20960276, 23583951].
SIRT1 controls expression of NR0B2 [PMID 26044878]; NRF1 [PMID 28456571]; PARP1 [PMID 31082419, 34826546]; PDX1 [PMID 21163946]; PKM [PMID 25943029]; PPARGC1A [PMID 28456571, 30835941]; PTGS2 [PMID 23199342, 23257246, 24145604]; PYCARD [PMID 30796460]; REST [PMID 26307266]; RUNX2; SELE [PMID 20960276]; SHC1 [PMID 21778425, 23993977, 24557422, 33360347]; SLC2A2 [PMID 21163946]; SLC7A11 [PMID 37354967]; SOD2 [PMID 15220471, 24557422, 25472572, 31077331]; SOX9 [PMID 24962570]; SP1 [PMID 33360347]; STAT3 [PMID 24064760]; TFAM [PMID 21163946, 28456571]; TNF [PMID 23199342, 37436358]; TP53 [PMID 18298901]; VDAC1 [PMID 28456571]; XBP1 [PMID 30796460].
SIRT1 controls production of prostaglandin E2 [PMID 20844277, 23257246]; prostaglandin F2alpha [PMID 20844277]; triglyceride [PMID 18482975].
SIRT1 has its expression controlled by ACACB [PMID 33957017]; APP; ATF3 [PMID 30409902]; ELAVL1 [PMID 23814050]; ERCC6; ESR1 [PMID 32739470]; FGF2 [PMID 37664457]; INS [PMID 25982963, 26435214]; MAT2B [PMID 23814050]; MIR19B1 [PMID 31077331]; MIR34A [PMID 25896587, 28688900]; NR3C1 [PMID 30776459]; PARP1 [PMID 21031461, 25533949, 34826546]; PIK3CA [PMID 20453058]; PPARD; PRKACA [PMID 24145604, 25943029]; SHC1 [PMID 33360347]; SP1 [PMID 33360347]; TGFB1; TNF [PMID 23257246, 24145604]; VDR [PMID 31472180].
SIRT1 has its state changed by ABCC1 [PMID 12485947, 12504668, 15498506, 15561710, 15845416, 19053318]; ABCG2 [PMID 20332504]; ACE [PMID 14738173, 30409902]; ADIPOQ [PMID 19081562, 24771768]; ADRB2 [PMID 17369603, 30409902]; AGL [PMID 24451382, 24700805]; AHR [PMID 8738555, 24451382]; AKR1C3 [PMID 19010312, 20036328, 21910479, 24771768, 25512378]; AKR7A2 [PMID 21910479, 22001351, 25512378]; ALB [PMID 11961005, 25512378]; ALOX5 [PMID 10698703, 25512378]; ANXA1 [PMID 21777521, 30409902]; AOC3 [PMID 16081681, 25512378]; APP [PMID 12192006, 24276282, 25512378]; AQP7 [PMID 11972053, 25281835, 32406909]; AQP9 [PMID 11972053, 19341753, 25281835, 32406909]; AS3MT [PMID 25281835, 28537708, 32406909]; ATP7A [PMID 25512378, 29058724]; ATP7B [PMID 24368744]; BGN [PMID 35234341]; BMI1 [PMID 21445297]; BMP15 [PMID 22366471, 24771768]; BMP2 [PMID 23313114, 24771768]; CAT [PMID 7491977, 9825118, 10899936, 11297530, 11641398, 18930813 and 9 more]; CGA [PMID 19501113, 20378682, 22451503, 24771768].
SIRT1 has its state changed by CGB3 [PMID 8263139, 18191855, 19368227, 20130263, 22429990, 22461451 and 2 more]; CGB5 [PMID 8263139, 18191855, 19368227, 20130263, 22429990, 22461451 and 2 more]; CGB8 [PMID 8263139, 18191855, 19368227, 20130263, 22429990, 22461451 and 2 more]; COMT [PMID 15288375, 24771768]; CSF2 [PMID 25512378, 37871686]; CTSL [PMID 23968587, 25281835, 32406909]; CXCL8 [PMID 28238931]; CYP19A1 [PMID 9435150, 16024248, 16030167, 16054388, 16569475, 21259292 and 4 more]; CYP1A1 [PMID 24771768, 25061110, 25512378, 31374317, 35395335]; CYP1A2 [PMID 25061110, 25512378, 31102647]; CYP2C19 [PMID 9714305, 24771768, 31102647]; CYP2C9 [PMID 25061110, 25512378]; CYP2D6 [PMID 25061110, 25512378, 31102647]; CYP2E1 [PMID 10573527, 25061110, 25512378]; CYP3A4 [PMID 25061110, 25451576, 25512378, 27485346, 31102647]; CYP3A5 [PMID 26302866]; CYP4A11 [PMID 25061110, 25512378]; DCXR [PMID 25512378, 28595002]; DEK [PMID 24451382, 28558019]; DUSP1 [PMID 21911040, 30409902]; EGF [PMID 17805209, 30409902]; EPO [PMID 22013135]; ESR1 [PMID 16061840, 24451382, 24771768, 31520823]; ESRRA [PMID 20351196, 24771768]; FAM66C [PMID 24451382, 34418280].
SIRT1 has its state changed by FGF20 [PMID 12360478, 30409902]; FGF21 [PMID 15902306, 24451382]; FGF8 [PMID 24771768]; FGF9 [PMID 22798350, 24771768]; FLOT1 [PMID 22669515, 31082419]; FLOT2 [PMID 22669515, 31082419]; FSHB [PMID 8263139, 17028438, 18535249, 19081562, 19501113, 22067323 and 12 more]; G3BP1 [PMID 24451382, 35945655]; GCLC [PMID 11673643, 12504668, 16599007, 17724089, 18556457, 21728338 and 2 more]; GCLM [PMID 12975258, 17724089, 32715377]; GDF9 [PMID 22366471, 24771768]; GLRX [PMID 24451382]; GPX1 [PMID 8824885, 25512378]; GSK3B [PMID 25246272]; GSS [PMID 18487201]; GSTA1 [PMID 16890185]; GSTM1 [PMID 21925487, 25420021]; GSTM2 [PMID 10905636, 30409902]; GSTM3 [PMID 10905636, 30409902]; GSTO1 [PMID 16930657, 25281835, 32406909]; HIF1A [PMID 20042640, 30409902]; HMOX1 [PMID 15602829, 19428335, 22155307, 30409902]; HNF1B [PMID 24451382, 32623698]; HPGD [PMID 19584167, 30409902]; HSD17B1 [PMID 16054388, 18855374, 24771768].
SIRT1 has its state changed by HSD17B12 [PMID 16166196, 17280614, 17641292, 24771768]; HSD17B2 [PMID 16054388, 24771768]; HSD17B4 [PMID 16054388, 24771768]; HSD17B7 [PMID 16054388, 24771768]; HTN3 [PMID 18975018, 25512378]; IAPP [PMID 23793354, 25512378]; IFNG [PMID 24518246, 25512378]; IGF1 [PMID 17656051, 19081562, 21239528, 21315524, 22798350, 22843358 and 6 more]; IGF2 [PMID 24055520, 24771768]; IL10 [PMID 7582491, 12548226, 30409902]; IL13 [PMID 24518246, 25512378]; IL1A [PMID 8218930, 15167967, 21513769, 30409902]; IL1B [PMID 1515551, 7582491, 9266823, 10802230, 11229466, 11854442 and 27 more]; INS [PMID 3511099, 7956951, 8725009, 8895337, 9589670, 11162573 and 23 more]; KCND2 [PMID 24451382, 34418280]; KEAP1 [PMID 21972102]; KLF4 [PMID 21833590]; LHB [PMID 8263139, 19394185, 23433069, 24771768]; LPL [PMID 20628023, 24451382]; MIR23B [PMID 24451382, 34418280]; MPO [PMID 31288001]; MYC [PMID 12226097]; NAMPT [PMID 23315983, 24771768]; NAT2 [PMID 24451382]; NFE2L2 [PMID 11287661, 19608619, 20124447, 22546375, 24211276, 27633142 and 2 more].
SIRT1 has its state changed by NNMT [PMID 31909875]; NOS2 [PMID 21147091, 30409902]; NQO1 [PMID 9343371, 15044633, 19608619, 21034357, 25512378]; NR0B2 [PMID 22062806, 24451382]; NR1I2 [PMID 24204015, 24451382, 26616219]; NUPR1 [PMID 16822955, 24451382]; OGA; OTUB1 [PMID 35234341]; PARK7 [PMID 18331584]; PDGFA [PMID 19201774, 30409902]; PDGFRB [PMID 29857117]; PKM [PMID 19047049, 22574221, 22936809, 24451382]; PLD1 [PMID 17640750, 30409902]; PLD2 [PMID 17640750, 30409902]; PNP [PMID 12928150, 19248796, 25281835, 32406909]; PON1 [PMID 20079818]; PON2 [PMID 16185677, 24451382]; PON3 [PMID 20079818]; POR [PMID 20561902, 21215309, 25061110, 25512378, 27558805, 29058724]; PPARA [PMID 20404010, 24451382]; PPARG [PMID 24451382, 32623698]; PRDX1 [PMID 25512378]; PRKCD [PMID 25512378, 25523949]; PRL [PMID 2943108, 12650681, 24771768]; PRNP [PMID 17112476, 25512378].
SIRT1 has its state changed by PTGES [PMID 17369862, 19428335, 20042640, 30409902]; PTGES2 [PMID 30409902]; PTGS1 [PMID 10231640, 10718109, 14508638, 16894348, 17084486, 19751497 and 1 more]; PTGS2 [PMID 7575673, 8621535, 8662662, 9266823, 9705326, 10231640 and 54 more]; PTMA [PMID 19442654]; RBP4 [PMID 24451382, 31228551]; RETN [PMID 14671216, 24451382]; RFK [PMID 21308351]; RNASEL [PMID 24451382, 24651439]; SGK2 [PMID 24204015, 24451382]; SIRT6 [PMID 25512378, 36356655]; SLC2A1 [PMID 21265952, 23615963, 24451382]; SLC39A2 [PMID 18385089]; SLC39A8 [PMID 18556457, 30796460]; SLC45A4 [PMID 25512378, 29058724]; SLC5A1 [PMID 23927891, 24451382]; SLC7A11 [PMID 35234341]; SLCO1B1 [PMID 16479312, 25281835, 32406909]; SNCA [PMID 25512378, 27026137, 27424009]; SOD1 [PMID 8824885, 25512378]; SOD2 [PMID 10464329, 11297530, 12538496, 14514642, 15130278, 16162655 and 8 more]; SP1 [PMID 18556457, 30796460]; SULT1E1 [PMID 24771768]; TBC1D1 [PMID 18931681, 24451382]; TGFB1 [PMID 11260395, 14732287, 18635743, 24771768, 34769192].
SIRT1 has its state changed by TNF [PMID 1515551, 1993070, 7534305, 7956951, 9374527, 9535218 and 23 more]; TP53 [PMID 12967322]; TYR [PMID 20685355]; VEGFA [PMID 21681689, 25512378, 30409902, 31162603]; YWHAZ [PMID 24451382, 35945655].
SIRT1 is affected by (+)-epicatechin-3-O-gallate [PMID 29061316]; (-)-epigallocatechin 3-gallate [PMID 29061316]; (S)-naringenin [PMID 36235125]; 17beta-estradiol [PMID 24771768, 32030086]; 2-methylcholine [PMID 21179406]; 3-hydroxybutyric acid [PMID 25440059]; 3-isobutyl-1-methyl-7H-xanthine [PMID 26435214]; 6-chloro-2,3,4,9-tetrahydro-1H-carbazole-1-carboxamide [PMID 20426787, 21163946, 21212096, 21593185, 22146233, 22447223 and 25 more]; 8-Br-cAMP [PMID 16709600]; AICA ribonucleotide [PMID 27688165]; ATP [PMID 34216621]; Amino Acids [PMID 27358235]; Arsenic Trioxide [PMID 19763917, 30316766]; BKM120 [PMID 30316766]; Butylbenzyl phthalate [PMID 26520405, 27923775, 34520170]; CAY10591 [PMID 34520103]; CGS-21680 [PMID 30825513]; Copper [PMID 24690739]; Di-n-octyl phthalate [PMID 34822940]; Erythropoietin [PMID 28456571]; FR900359 [PMID 37730182]; FREE Fe [PMID 34826546]; GW 501516 [PMID 20160399]; Galactose [PMID 25892055, 27358235, 29426000]; Glucose [PMID 19071085, 20068143, 20195491, 20370652, 21031461, 21778425 and 15 more].
SIRT1 is affected by Goe 6976 [PMID 31945382]; Hydrogen [PMID 26271894]; Iron [PMID 34826546]; LY294002 [PMID 34677630]; N(alpha)-methyl-L-tryptophan [PMID 31054353]; N-[2-(4-bromocinnamylamino)ethyl]isoquinoline-5-sulfonamide [PMID 24145604, 25943029, 30409902]; N-acetyl-L-cysteine [PMID 21031461, 30055241, 33360347]; N-benzyloxycarbonyl-L-leucyl-L-leucyl-L-leucinal [PMID 25440059]; N-methyl-4-phenylpyridinium [PMID 17583434, 18538940, 25073091, 26768367, 28851138, 29631008 and 3 more]; N-methyl-D-aspartic acid [PMID 31945382]; NAD [PMID 19928762, 25536389]; Nicotine [PMID 23199342]; Primycin [PMID 28916286]; Resveratrol [PMID 15152190, 15749705, 16849586, 17037214, 17041012, 17103016 and 147 more]; S-nitroso-L-cysteine [PMID 24451382]; SB 203580 [PMID 25512378]; SB-202190 [PMID 24894820]; Selenium [PMID 19244175]; Silver [PMID 26014281]; Thyroxine [PMID 18204789]; Tungsten carbide [PMID 18078969]; U0126 [PMID 24894820, 30055241]; Vitamin E [PMID 19244175]; Zinc deficiency [PMID 18593933]; acadesine [PMID 28556920].
SIRT1 is affected by acetylsalicylic acid [PMID 19520256]; actinomycin D [PMID 30055241]; aflatoxin M1 [PMID 30928695]; anthra[1,9-cd]pyrazol-6(2H)-one [PMID 31082419]; antimony trichloride [PMID 30055241]; arsenite(3-) [PMID 23744399, 25281835, 32406909]; atorvastatin [PMID 33073877]; atrazine [PMID 25929836, 27114639, 34663174]; baicalein [PMID 37354967]; benzamide [PMID 19616958]; benzo[a]pyrene diol epoxide I [PMID 37436145]; benzophenanthridine [PMID 23117580]; berberine [PMID 26712469]; bis(2-ethylhexyl) phthalate [PMID 32050098, 34822940, 35032567, 36198370]; bisphenol A [PMID 28765096, 30816183, 33239236, 35041872, 36235125]; butein [PMID 17327447]; cadmium atom [PMID 25159133]; cadmium dichloride [PMID 25159133, 30796460, 31433112]; caffeine [PMID 30776459, 30825513, 35688186]; calcium oxalate [PMID 34333021]; camptothecin [PMID 24726431]; capsaicin [PMID 34939720]; carnosic acid [PMID 24557422]; carteolol [PMID 37120125]; catalpol [PMID 37436358].
SIRT1 is affected by chlorpyrifos [PMID 30835941, 33586219, 34060014, 37019170]; cilostazol [PMID 18556572, 19520256]; cisplatin [PMID 27392435, 30871063, 37497868]; cobalt atom [PMID 18078969]; cobalt dichloride [PMID 22245592, 22669716]; colforsin daropate hydrochloride [PMID 30825513]; copper(II) sulfate [PMID 19549813]; cordycepin [PMID 36881089]; cortisol [PMID 30776459]; coumestrol [PMID 19167446]; crocidolite asbestos [PMID 18687144]; cudraflavone B [PMID 23881456]; cycloheximide [PMID 30055241, 31082419]; cyclosporin A [PMID 25562108]; dehydroepiandrosterone [PMID 20195491]; deoxynivalenol [PMID 34677630]; desferrioxamine B [PMID 22245592]; dexamethasone [PMID 19853017, 26435214]; diisononyl phthalate [PMID 31423773]; dioxygen [PMID 21113404, 22245592, 24557422, 25352008, 25472572, 25707573]; disulfiram [PMID 24690739]; dizocilpine maleate [PMID 31945382]; dorsomorphin [PMID 24145604, 24465016, 24584901, 25943029, 26271894, 34520103]; doxorubicin [PMID 28456571, 29803840, 36634904]; enzyme activator [PMID 25707573].
SIRT1 is affected by enzyme inhibitor [PMID 23301498]; ethanol [PMID 18755807, 20007851, 24095927, 24224909, 24769256, 24892905 and 8 more]; everolimus [PMID 19520256]; fatty acid [PMID 32739470]; fenbendazole [PMID 35569513]; fenofibrate [PMID 32730863, 34520103]; folic acid [PMID 33360347]; fructose [PMID 32730863]; fulvestrant [PMID 24771768]; gallic acid [PMID 29061316]; gallocatechin [PMID 29061316]; garcinol [PMID 36629037]; genistein [PMID 28688900]; geraniol [PMID 27683099]; ginsenoside [PMID 30965081]; ginsenoside Rg1 [PMID 30918470]; glutathione; hexadecanoic acid [PMID 24451382, 25943029, 32730863]; hydrogen peroxide [PMID 18681908, 20044591, 23859249, 23891692, 24349266, 24451382 and 11 more]; hydroquinone [PMID 27515134]; icariin [PMID 25472572]; isoniazide [PMID 28556920, 31332904]; isonicotinamide [PMID 21745208]; isoquinoline-1,5-diol [PMID 25517228]; lead diacetate [PMID 34842334].
SIRT1 is affected by lipopolysaccharide [PMID 20844277, 22000456, 22952890, 23199342, 23363613, 23973301 and 8 more]; lithocholic acid [PMID 31472180]; luzindole [PMID 25159133]; lycopene [PMID 28974442]; mancozeb [PMID 21251949]; maneb [PMID 21251949]; medroxyprogesterone acetate [PMID 16709600]; melatonin [PMID 21062352, 25159133]; menadione [PMID 24106086]; metformin [PMID 23166782, 24687991, 32808185]; metiram [PMID 21251949]; mithramycin [PMID 20160399]; monooxygen [PMID 22860104]; myricetin [PMID 22245592]; nickel dichloride [PMID 17547211]; nicotinamide [PMID 16366736, 17103016, 17452443, 17851734, 18420994, 18482975 and 34 more]; nitroprusside [PMID 18204789]; nitroxoline [PMID 31638783]; ochratoxin A [PMID 34481902]; olaparib [PMID 34826546]; oleic acid [PMID 25536389]; oxaloacetic acid [PMID 26811028]; oxidopamine [PMID 18675900]; paclitaxel [PMID 19520256]; paracetamol [PMID 21420995, 29067470, 31077331].
SIRT1 is affected by perfluorooctane-1-sulfonic acid [PMID 31508952]; phenformin [PMID 26768367]; phenobarbital [PMID 19159669, 23091169]; phenol [PMID 17547211]; polymyxin B2 [PMID 37354967]; polyphenol [PMID 30316844]; pravastatin [PMID 33073877]; propionic acid [PMID 31526819]; prostaglandin E2 [PMID 30409902]; pterostilbene [PMID 26459286]; puerarin [PMID 35331853]; pyruvic acid [PMID 19071085, 27358235]; quercetin [PMID 22245592, 24465016, 25896587, 31332904]; quercetin 3-O-beta-D-galactopyranoside [PMID 18552516]; rotenone [PMID 18538940, 25991017, 31926197]; salvianolic acid B [PMID 24769256, 27989594]; silicon dioxide [PMID 25351596, 31082419]; sirolimus [PMID 19520256, 25307878]; sirtinol [PMID 16302818, 17041012, 17652729, 18681908, 19288225, 20370652 and 17 more]; sodium arsenite [PMID 17879257, 19822182, 24106086, 25610880, 25982963, 33360347 and 1 more]; splitomicin [PMID 18482975, 20978007, 23525482]; sulforaphane [PMID 33894213]; sulindac [PMID 11906190]; sunitinib [PMID 31533062]; suramin [PMID 18482975, 23217256].
SIRT1 is affected by taurine [PMID 23744399]; temozolomide [PMID 31758290]; tert-butyl hydroperoxide [PMID 18552516]; testosterone [PMID 33359661]; thymoquinone [PMID 27688165]; trans-piceid [PMID 31926197]; triphenyltin analog [PMID 31765896]; tris(2-chloroethyl) phosphate [PMID 26378621]; urethane [PMID 28818685]; valproic acid [PMID 15799026, 19136453, 23179753, 25979313, 27188386, 28853863 and 1 more]; wortmannin [PMID 18298901]; zinc protoporphyrin [PMID 34520103].
SIRT1 is in a complex with ATF3; BIRC3; CAV1; ELAVL1; EP300; FOXO3 [PMID 14976264]; G3BP1; GSK3B; HIF1A; IL6; LMNA; MAT2B; MYC; NOS3; PARP1; RUNX2; SCX; SHC1; SOX9; SP1; STK11; TP53 [PMID 11672523]; XBP1.